Secondary metabolite biosynthesis in Fusarium vanettenii (strain ATCC MYA-4622 / CBS 123669 / FGSC 9596 / NRRL 45880 / 77-13-4) (Fusarium solani subsp. pisi)

Class: Secondary metabolite biosynthesis

Member: Aldo-keto reductase NECHADRAFT_45914, gene NECHADRAFT_45914, UniProt C7ZBE5, EC 1.1.1.-
  Function: Aldo-keto reductase; part of the gene cluster that mediates the biosynthesis of sansalvamide, a cyclic pentadepsipeptide that shows promising results as potential anti-cancer drug (PubMed:26936154). The nonribosomal peptide synthetase NRPS30 produces sansalvamide by incorporating successively one phenylalanine, one leucine, one alpha-hydroxyisocaproic acid (HICA), one valine and one leucine before sansalvamide is released from by cyclization by the terminal C domain of NRPS30 (PubMed:26936154). The HICA residue is probably provided by reduction of alpha-ketoisocaproate by the cluster-specific aldo-keto reductase (NECHADRAFT_45914) (Probable).
  Evidence for the pathway: curator inference (PMID:26936154)
Member: Nonribosomal peptide synthetase 30, gene NRPS30, UniProt C7ZBE4, EC 6.3.2.-
  Function: Nonribosomal peptide synthetase; part of the gene cluster that mediates the biosynthesis of sansalvamide, a cyclic pentadepsipeptide that shows promising results as potential anti-cancer drug (PubMed:26936154). The nonribosomal peptide synthetase NRPS30 produces sansalvamide by incorporating successively one phenylalanine, one leucine, one alpha-hydroxyisocaproic acid (HICA), one valine and one leucine before sansalvamide is released from by cyclization by the terminal C domain of NRPS30 (PubMed:26936154). The HICA residue is probably provided by reduction of alpha-ketoisocaproate by the cluster-specific aldo-keto reductase (NECHADRAFT_45914) (Probable).
  Evidence for the pathway: experimental (PMID:26936154)
